alg13 (ZFIN:ZDB-GENE-060307-1)
GO-CAM causal activity model. Organism: Danio rerio.

Annotated activities:
- alg13 acts causally upstream of or within dorsal/ventral pattern formation [mutant phenotype: PMID 20040115]